glucose/mannose transport system substrate-binding protein
KEGG ortholog K17315
Symbol: gtsA, glcE

[Pathways]
  ABC transporters (map02010)

[Functional classification]
  KEGG Orthology (KO) > Brite Hierarchies > Protein families: signaling and cellular processes > Transporters
  Transporters > ABC transporters, prokaryotic type > Saccharide, polyol, and lipid transporters > Glucose/mannose transporter

[Genes in model organisms]
  Pseudomonas aeruginosa PAO1: PA3190

[Cross-references]
  COG: COG1653
  TC: 3.A.1.1.24 3.A.1.1.30

[References]
  Chevance FF et al. Mlc of Thermus thermophilus: a glucose-specific regulator for a glucose/mannose ABC transporter in the absence of the phosphotransferase system. J Bacteriol 188:6561-71 (2006) doi:10.1128/JB.00715-06
  del Castillo T et al. A set of activators and repressors control peripheral glucose pathways in Pseudomonas putida to yield a common central intermediate. J Bacteriol 190:2331-9 (2008) doi:10.1128/JB.01726-07
